5,6,7,8-tetrahydromethanopterin 5,6-oxidoreductase
KEGG reaction R10332

## Equation
5,6,7,8-Tetrahydromethanopterin + NAD+ <=> 7,8-Dihydromethanopterin + NADH + H+

## Compounds
NAD+ (C00003, C21H28N7O14P2)
NADH (C00004, C21H29N7O14P2)
H+ (C00080, H)
5,6,7,8-Tetrahydromethanopterin (C01217, C30H45N6O16P)
7,8-Dihydromethanopterin (C05927, C30H43N6O16P)

## Substrate-product pairs
NAD+ / NADH (RC00001)
5,6,7,8-Tetrahydromethanopterin / 7,8-Dihydromethanopterin (RC01584)

## Enzymes
dihydromethanopterin reductase [NAD(P)+] (EC 1.5.1.47)

## Cross-references
RHEA: 35826
